# cysteine protease
KEGG ortholog K13441
Symbol: RCR3

[Pathways]
* Plant-pathogen interaction (map04626)
